Other
Organism: Homo sapiens
Source: kinase.com, group

Members (73):
1. AAK1, AURKA, AURKB, AURKC, BMP2K, BUB1, BUB1B, CAMKK1, CAMKK2, CDC7, CHUK, DSTYK, EIF2AK1, EIF2AK2, EIF2AK3, EIF2AK4, ERN1, ERN2, GAK, HASPIN, IKBKB, IKBKE, MOS, NEK1, NEK10, NEK11, NEK2, NEK3, NEK4, NEK5, NEK6, NEK7, NEK8, NEK9, NRBP1, NRBP2, PBK, PDIK1L, PEAK1, PIK3R4, PINK1, PKMYT1, PLK1, PLK2, PLK3, PLK4, PXK, RNASEL, SBK1, SCYL1
2. SCYL2, SCYL3, STK16, STK31, STK35, STK36, STKLD1, TBK1, TEX14, TLK1, TLK2, TP53RK, TTK, UHMK1, ULK1, ULK2, ULK3, ULK4, WEE1, WNK1, WNK2, WNK3, WNK4